Relations of Homo sapiens PCCA in PANTHER, through Pathway Commons
The pairs below are inferred automatically from reactions and complexes. Any citations are for those, not for the pair itself.

PCCA catalyses a step that precedes the step catalysed by MCEE [PMID 3460076, 6765947, 8188292, 8434582, 11481338, 13752080 and 2 more].